One subsystem of Published model iAN840m, a genome-scale metabolic model of an organism that the file does not name: 7 reactions and 7 genes.
The model file names no subsystems; reactions are grouped by the subsystem or pathway that their identifiers have in BiGG, VMH, KEGG or MetaCyc, so a group may be only a fragment of its pathway.

reaction | equation | compartment | EC | gene rule | PMID
Isocitrate_lyase | Isocitrate_C6H5O7 => Glyoxylate_C2H1O3 + Succinate_C4H4O4 | cytosol | 4.1.3.1 | aceA | -
malate_synthase | Acetyl CoA + Glyoxylate_C2H1O3 + H2O_H2O => CoA + H_H + L Malate | cytosol | 2.3.3.9 | aceB | -
malic enzyme (NAD) | L Malate + NAD+ => CO2_CO2 + Nicotinamide adenine dinucleotide reduced + Pyruvate_C3H3O3 | cytosol | 1.1.1.38, 1.1.1.39 | sfcA1 | -
phosphoenolpyruvate_carboxylase | CO2_CO2 + H2O_H2O + Phosphoenolpyruvate_C3H2O6P => H_H + Oxaloacetate_C4H2O5 + Phosphate_HO4P | cytosol | 4.1.1.31 | ppc | -
phosphoenolpyruvate_carboxykinase | ATP_C10H12N5O13P3 + Oxaloacetate_C4H2O5 <=> ADP_C10H12N5O10P2 + CO2_CO2 + Phosphoenolpyruvate_C3H2O6P | cytosol | 4.1.1.49 | pckA | -
malic enzyme (NADP) | L Malate + NADP+ => CO2_CO2 + Nicotinamide adenine dinucleotide phosphate reduced + Pyruvate_C3H3O3 | cytosol | 1.1.1.40 | sfcA2 | -
inorganic_diphosphatase | H2O_H2O + Diphosphate_HO7P2 => H_H + 2 Phosphate_HO4P | cytosol | 3.6.1.1 | ppa | -

Subsystem: Anaplerotic Reactions